CD300E: pathway-derived functional interactions
Reactome functional interaction network. Organism: Homo sapiens.

CD300E is functionally linked, without direction, to [same complex, shared input] TYROBP.